Caption: Extracellular dimeric TGF-β binds to its transmembrane receptor (TGFβR), triggering the transphosphorylation of the receptor. The activated receptor recruits and phosphorylates R-Smads, downstream proteins in the TGF-β signaling pathway. Activated R-Smads migrate to the nucleus, where they interact with other co-activators, forming the transcription complex. Three approaches have been used to disrupt this pathway as follows: (1) Monoclonal antibodies with high affinity and neutralizing capability against TGF-β. (2) Small molecules that inhibit downstream signaling from the receptor to Smads. (3) Antisense oligonucleotides developed against either TGF-β or its receptor to impair this signaling pathway
Paper: TGF-β-Based Therapies for Treating Ocular Surface Disorders. Fernando T. Ogata, et al. Cells. 2024 Jul;13(13). PMC11240592, F1
Pathway figure: Extracellular dimeric TGFB binds to its transmembrane receptor (TGFBR), triggering the transphosphorylation of the receptor
